A KEGG ortholog group

## Functional classification
KEGG Orthology (KO) > Brite Hierarchies > Protein families: genetic information processing > Ubiquitin system
Enzymes > 2. Transferases > 2.3  Acyltransferases > 2.3.2  Aminoacyltransferases > 2.3.2.27  RING-type E3 ubiquitin transferase
Ubiquitin system > Ubiquitin ligases (E3) > Single Ring-finger type E3 > Other single Ring-finger type E3

This ortholog is E3 ubiquitin-protein ligase BOI and related proteins.
KEGG ortholog K19042
Symbol: BOI
EC: 2.3.2.27

## Genes in model organisms
Arabidopsis thaliana (thale cress): AT1G10650, AT1G32740, SBP1, AT1G60610, BRG2, BRG3, AT4G17680, RING, AT4G35070, BRG1, AT5G47050
Oryza sativa japonica (Japanese rice): 4328190, 4329511, 4330360, 4332337, 4333676, 4335734, 4335736, 4349419, 4350671, 9267164

## References
Park J et al. DELLA proteins and their interacting RING Finger proteins repress gibberellin responses by binding to the promoters of a subset of gibberellin-responsive genes in Arabidopsis. Plant Cell 25:927-43 (2013) doi:10.1105/tpc.112.108951
Luo H et al. The Arabidopsis Botrytis Susceptible1 Interactor defines a subclass of RING E3 ligases that regulate pathogen and stress responses. Plant Physiol 154:1766-82 (2010) doi:10.1104/pp.110.163915
